Organism: Arabidopsis thaliana
Source: AraCyc PMN 17

Reaction steps:
1. 2 geranylgeranyl pyrophosphate => prephytoene pyrophosphate + pyrophosphate (EC 2.5.1.32)
   enzyme: prephytoene synthase, encoded by PSY (AT5G17230); evidence: PMID 8016277, 9351247, 12805607. Note: Phytoene synthase (PSY) catalyzes the committed step to carotenoids. The enzyme converts all-trans-geranyl-geranyl diphosphate, produced by the upstream methylerythritol phosphate pathway and geranylgeranyl pyrophosphate synthase, to 15-cis-phytoene. A cDNA encoding phytoene synthase (PSY) was isolated from Arabidopsis thaliana [PMID 8016277] based on the PSY1 cDNA of tomato. Phytoene synthase catalyzes the dimerization of two molecules of geranylgeranyl pyrophosphate to phytoene. The PSY gene was overexpressed in Arabidopsis seedlings resulting in a significant increase of one the phytoene successor intermediate β-carotene [PMID 12805607]. It has been demonstrated in phytochrome mutants of Arabidopsis thaliana that the expression of PSY is under the control of phytochrome [PMID 9351247].
2. prephytoene pyrophosphate => 15-cis-phytoene + pyrophosphate (EC 2.5.1.32)
   enzyme: phytoene synthase, encoded by PSY (AT5G17230); evidence: PMID 8016277, 9351247, 12805607. Note: Phytoene synthase (PSY) catalyzes the committed step to carotenoids. The enzyme converts all-trans-geranyl-geranyl diphosphate, produced by the upstream methylerythritol phosphate pathway and geranylgeranyl pyrophosphate synthase, to 15-cis-phytoene. A cDNA encoding phytoene synthase (PSY) was isolated from Arabidopsis thaliana [PMID 8016277] based on the PSY1 cDNA of tomato. Phytoene synthase catalyzes the dimerization of two molecules of geranylgeranyl pyrophosphate to phytoene. The PSY gene was overexpressed in Arabidopsis seedlings resulting in a significant increase of one the phytoene successor intermediate β-carotene [PMID 12805607]. It has been demonstrated in phytochrome mutants of Arabidopsis thaliana that the expression of PSY is under the control of phytochrome [PMID 9351247].
3. 15-cis-phytoene + a plastoquinone => 15,9'-di-cis-phytofluene + a plastoquinol
   no enzyme is linked to this step in the database
4. 15,9'-di-cis-phytofluene + a plastoquinone => 9,15,9'-tri-cis-ζ-carotene + a plastoquinol
   no enzyme is linked to this step in the database
5. 9,15,9'-tri-cis-ζ-carotene <=> 9,9'-di-cis-ζ-carotene (EC 5.2.1.12; spontaneous)
   enzyme: ζ-carotene isomerase, encoded by Z-ISO (AT1G10830); evidence: PMID 20335404, 26075523. Note: The reaction catalyzed by this ζ-carotene isomerase is one of four redox reactions that are coupled to an electron transport chain and convert the colorless 15-cis-phytoene to the red-colored all-trans-lycopene. While this reaction can be catalyzed by light, it is also catalyzed enzymatically, as all-trans-lycopene biosynthesis can occur in the dark. The Z-ISO gene has been identified by analyzing mutants that accumulated 9,15,9'-tri-cis-ζ-carotene in the dark [PMID 20335404]. Sequence comparison for 12 candidate genes pointed to only one mutated gene, At1g10830. Transcript levels were induced by light and reduced by night extension. The highest transcript levels were detected in leaf. The protein is localized in the chloroplast. To demonstrate the function of the gene, an E. coli complementation platform was utilized. Using this system, it was demonstrated that 9,15,9'-tri-cis-ζ-carotene was converted to 9,9'-di-cis-ζ-carotene only in the presence of the gene [PMID 20335404]. Similar sequences were found in higher and lower plants, algae, diatoms, and cyanobacteria. The function of the maize homolog was directly demonstrated by an in vitro activity assay with purified recombinant protein [PMID 26075523]. The isomerase activity was controlled by redox state. The maize enzyme was functional only in its reduced form, and was shown to be a heme-containing enzyme.
6. 9,9'-di-cis-ζ-carotene + an electron-transfer quinone => 7,9,9'-cis-neurosporene + an electron-transfer quinol
   enzyme: 9,9'-di-cis-ζ-carotene desaturase, encoded by ZDS (AT3G04870.1)
7. 7,9,9'-cis-neurosporene + an electron-transfer quinone => prolycopene + an electron-transfer quinol
   enzyme: 7,9,9'-cis-neurosporene desaturase, encoded by ZDS (AT3G04870.1)
8. prolycopene => all-trans-lycopene (EC 5.2.1.13)
   enzyme: prolycopene isomerase, encoded by AT1G57770
   enzyme: prolycopene isomerase, encoded by CRTISO (AT1G06820); evidence: PMID 11884677. Note: Mutants affected in the Arabidopsis thaliana CRTISO gene accumulate acyclic, poly-cis-carotene precursors: prolycopene, 7,9,9'-cis-neurosporene and a mix of ζ-carotene isomers [PMID 11884677]. The accumulation of these compounds leads to a distinctive orange-yellow coloration of the cotyledons, in constrast with the yellow coloration of those of wild type. The accumulation of cis-carotenes rapidly disappears upon exposure to light. The protein responsible for this mutant phenotype was identified as a carotenoid isomerase. Its activity was confirmed by heterologous expression in E. coli: extracts of mutant, dark-grown Arabidopsis mutants were co-incubated with recombinant CRTISO-expressing E. coli extracts; the mixture was shown to consistently contain an increase in all-trans-lycopene, neurosporene and all-trans-ζ-carotene [PMID 11884677].

Genes (7): PSY, Z-ISO, ZDS, AT1G57770, CRTISO, PDS3, AT3G09580

This is the pathway trans-lycopene biosynthesis II (oxygenic phototrophs and green sulfur bacteria)

Identifier: PWY-6475
Pathway class: Lycopene Biosynthesis
Part of: superpathway of carotenoid biosynthesis in plants
Linked pathways: all-trans-lycopene -> β-carotene biosynthesis -> α-carotene biosynthesis; geranylgeranyl pyrophosphate -> geranylgeranyl pyrophosphate biosynthesis
References: PMID 20335404, 18948076, 15557094, 17434985, 15811329

Summary:
Supporting evidence for this pathway in Arabidopsis thaliana col: This pathway is on the list of Common Viridiplantae Pathways (CVP) generated for the COMET project, which includes pathways that are thought to be present in all or most Viridiplantae species including algae. All UPP pathways are automatically imported into databases regardless of Pathologic predictions. Summary from MetaCyc: General Background All-trans-lycopene is a bright red carotenoid pigment and phytochemical found in many photosynthetic organisms, as well as some non-photosynthetic organisms. Its name is derived from the name of the tomato plant, Solanum lycopersicum, in which it is found in large amounts. All-trans-lycopene is an important intermediate in the biosynthesis of many carotenoids, which are responsible for pigmentation, photosynthesis, and photo-protection in plants, algae, and other organisms. The first committed step of carotenoid biosynthesis is the formation of 15-cis-phytoene. Two molecules of geranylgeranyl pyrophosphate (GGPP) are condensed to give prephytoene pyrophosphate, followed by rearrangement of the cyclopropylcarbinyl intermediate to 15-cis-phytoene. This conversion is catalyzed by EC 2.5.1.32. Different strategies exist among different organisms for the conversion of 15-cis-phytoene to all-trans-lycopene. In fungi and most non-oxygenic bacteria the pathway proceeds via exclusively all-trans isomers (see trans-lycopene biosynthesis I). In oxygenic phototrophs such as plants, algae and cyanobacteria, as well as green sulfur bacteria, the pathway proceeeds via different cis isomers, and the final conversion to all-trans occurs at the very end of the pathway, where prolycopene is converted to all-trans-lycopene (this pathway). It should be noted that exceptions do occur - for example, the cyanobacterium Gloeobacter violaceus utilizes the bacterial pathway [PMID 15811329]. About This Pathway In oxygenic phototrophs such as plants, algae and cyanobacteria, as well as in green sulfur bacteria, 15-cis-phytoene undergoes a series of four desaturation reactions leading to the formation of all-trans-lycopene via 9,15,9'-tri-cis-ζ-carotene, 9,9'-di-cis-ζ-carotene and prolycopene. To catalyze this transformation, plants and cyanobacteria require two phylogenetically related desaturases [EC 1.3.5.5 (PDS, crtP) and EC 1.3.5.6 (ZDS, crtQ)] and two isomerases [EC 5.2.1.12 (Z-ISO) and EC 5.2.1.13 (CRTISO, crtH)]. The first desaturase, 15-cis-phytoene desaturase [multifunctional] (PDS), removes two hydrogens and introduces trans double bonds at 11 and 11', along with a cis bond at the 9 and 9' double bond positions, producing 9,15,9'-tri-cis-ζ-carotene which is isomerized at the 15-cis double bond to 9,9'-di-cis-ζ-carotene by ζ-carotene isomerase (Z-ISO). The isomerization can occur spontaneously in light, but not in the dark. The second desaturase, 9,9'-dicis-ζ-carotene desaturase [multifunctional] (ZDS), removes two hydrogens from 9,9'-di-cis-ζ-carotene, introducing cis double bonds at the 7 and 7' positions, leading to formation of conjugated cis double bonds at 7,9 and 7', 9'. Finally, the second isomerase, carotene isomerase (G-9408), isomerizes the cis double bonds at 7,9 and 7', 9', producing all-trans-lycopene [PMID 18948076, 20335404]. The accumulation of prolycopene in tangerine tomato mutants [PMID 15557094], as well as the biochemical activities tested for CRTISO and ZDS support the existence of this branch of the pathway [PMID 15557094, 18948076]. It should also be noted that there is no evidence for a Z-ISO gene in the genome of green sulfur bacteria. It is possible that this reaction occurs in these organisms strictly by photoisomerization [PMID 20335404]. Plants use oxidized plastoquinones as electron acceptors in the desaturation sequence.
